# Retinol palmitate, thiamine nitrate, riboflavin, pyridoxine hydrochloride, cyanocobalamin, ascorbic acid, ergocalciferol, tocopherol acetate, calcium pantothenate, nicotinamide and folic acid
KEGG drug D08830
Also called: Panvitan (TN)

Properties:
Component: Retinol palmitate, Thiamine nitrate, Riboflavin, Pyridoxine hydrochloride, Cyanocobalamin, Ascorbic acid, Ergocalciferol, Tocopherol acetate, Calcium pantothenate, Nicotinamide, Folic acid

Efficacy:
Supplement (vitamin complex)

Classification:
Therapeutic category of drugs in Japan > 3  Agents affecting metabolism > 31  Vitamins > 317  Multivitamin preparations > 3179  Others

Comment:
Therapeutic category: 3179
Product: D08830<JP>

Cross-references:
PubChem: 96025513
